MNXR135942: protoheme transport irreversible out via diffusion (periplasm to extracellular)

Reaction: Heme (MNXM78362) [side 1] = Heme (MNXM78362) [side 2]
Mass and charge balanced. Transport between compartments.

The same reaction in each source database:
- ModelSEED rxn09116 (protoheme transport irreversible out via diffusion (periplasm to extracellular); EX_pheme_e; PHEMEtiex; protoheme transport; protoheme transport irreversible out via diffusion): Heme [outside] = Heme [inside]
- ModelSEED rxn10919 (TRANS-RXNAVI-26584.ce.brachyexp.PROTOHEME_PROTOHEME; EX_pheme_e; protoheme transport; protoheme transport irreversible out via diffusion): Heme [outside] = Heme [inside]
- ModelSEED rxn34396 (protoheme transport (chloroplast); EX_pheme_e; R_PHEMEth; protoheme transport; protoheme transport irreversible out via diffusion): Heme [outside] = Heme [inside]
- ModelSEED rxn34521 (protoheme transport (mitochondria); EX_pheme_e; R_PHEMEtm; protoheme transport; protoheme transport irreversible out via diffusion): Heme [inside] = Heme [outside]
